Reaction: HCOO- (MNXM11749) + formate (MNXM39) + carbon monoxide(1+) (MNXM726638) + 3-(methylsulfanyl)propanoate (MNXM727957) = 1,2-dihydroxy-3-keto-5-methylthiopentene (MNXM1369794) + O2 (MNXM735438)
Not balanced or not checked.
Compounds:
- HCOO- (MNXM11749; seedM:cpd16118)
- formate (MNXM39; chebi:15740), CHO2, charge -1, SMILES [H]C(=O)[O-]
- carbon monoxide(1+) (MNXM726638; chebi:58072), CHO, charge 1, SMILES [H]C#[O+]
- 3-(methylsulfanyl)propanoate (MNXM727957; chebi:49016), C4H7O2S, charge -1, SMILES CSCCC(=O)[O-]
- 1,2-dihydroxy-3-keto-5-methylthiopentene (MNXM1369794; seedM:cpd11255), C6H10O3S, charge 0, SMILES CSCCC(=O)C(=O)CO
- O2 (MNXM735438; chebi:15379), O2, charge 0, SMILES O=O

The same reaction in each source database:
- ModelSEED: O2 + 1,2-dihydroxy-3-keto-5-methylthiopentene = Formate + CO + 3-Methylthiopropionate + HCOO-

Names: rbs_6

Source identifiers: ModelSEED rxn11024
MetaNetX MNXR136428
